MNXR198537: 2-OCTAPRENYL-METHOXY-BENZOQ-METH-RXN.c

Reaction: S-adenosyl-L-homocysteine + 5-methoxy-2-methyl-3-(all-trans-octaprenyl)benzene-1,4-diol + H(+) = S-adenosyl-L-methionine + 2-methoxy-6-(all-trans-octaprenyl)benzene-1,4-diol
Mass and charge balanced.
Compounds:
- S-adenosyl-L-homocysteine (MNXM1102167; chebi:57856), C14H20N6O5S, charge 0, SMILES NC1=NC=NC2=C1N=CN2[C@@H]1O[C@H](CSCC[C@H]([NH3+])C(=O)[O-])[C@@H](O)[C@H]1O
- 5-methoxy-2-methyl-3-(all-trans-octaprenyl)benzene-1,4-diol (MNXM1363932; chebi:60656), C48H74O3, charge 0, SMILES COC1=C(O)C(C/C=C(\C)CC/C=C(\C)CC/C=C(\C)CC/C=C(\C)CC/C=C(\C)CC/C=C(\C)CC/C=C(\C)CCC=C(C)C)=C(C)C(O)=C1
- H(+) (MNXM1; mnx:PROTON), H, charge 1, SMILES [H+]
- S-adenosyl-L-methionine (MNXM1363767; chebi:59789), C15H23N6O5S, charge 1, SMILES C[S+](CC[C@H]([NH3+])C(=O)[O-])C[C@H]1O[C@@H](N2C=NC3=C2N=CN=C3N)[C@H](O)[C@@H]1O
- 2-methoxy-6-(all-trans-octaprenyl)benzene-1,4-diol (MNXM1372539; chebi:60655), C47H72O3, charge 0, SMILES COC1=C(O)C(C/C=C(\C)CC/C=C(\C)CC/C=C(\C)CC/C=C(\C)CC/C=C(\C)CC/C=C(\C)CC/C=C(\C)CCC=C(C)C)=CC(O)=C1
EC numbers: 2.1.1.201 (2-methoxy-6-polyprenyl-1,4-benzoquinol methylase)

The same reaction in each source database:
- MetaCyc 2-OCTAPRENYL-METHOXY-BENZOQ-METH-RXN: S-adenosyl-L-methionine + 2-methoxy-6-all trans-octaprenyl-1,4-benzoquinol => H+ + S-adenosyl-L-homocysteine + 6-methoxy-3-methyl-2-all-trans-octaprenyl-1,4-benzoquinol
- Rhea 27774: 2-methoxy-6-(all-trans-octaprenyl)benzene-1,4-diol + S-adenosyl-L-methionine = 5-methoxy-2-methyl-3-(all-trans-octaprenyl)benzene-1,4-diol + S-adenosyl-L-homocysteine + H(+)
- ModelSEED rxn09039 (2-OCTAPRENYL-METHOXY-BENZOQ-METH-RXN.c; 2-Octaprenyl-6-methoxy-benzoquinol methylase; 2-Octaprenyl-6-methoxy-benzoquinolmethylase): S-Adenosyl-L-methionine + 2-Octaprenyl-6-methoxy-1,4-benzoquinol = S-Adenosyl-homocysteine + H+ + 2-Octaprenyl3-methyl-6-methoxy- 1,4-benzoquinol
